Relations of Homo sapiens CACNG6 in Comparative Toxicogenomics Database, through Pathway Commons
Gene-to-gene relations here were derived automatically, often by joining two papers through a shared chemical. They need not mean that one gene acts on the other.

CACNG6 is affected by 5-aza-2'-deoxycytidine [PMID 23300844]; Aflatoxin B2 alpha [PMID 30157460]; CGP 52608 [PMID 28238834]; N(alpha)-methyl-L-tryptophan [PMID 31054353]; Nor-9-carboxy-delta9-THC [PMID 30521419]; benzo[a]pyrene [PMID 27901495, 30157460]; benzo[e]pyrene [PMID 30157460]; bis(2-ethylhexyl) phthalate [PMID 31163220]; butan-2-one [PMID 33064461]; butanal [PMID 26079696]; cisplatin [PMID 23300844, 27392435]; deoxynivalenol [PMID 26763390, 35307453]; hydralazine [PMID 17183730]; methapyrilene [PMID 30157460]; pesticide [PMID 28396702]; silicon dioxide [PMID 25895662]; sodium arsenite [PMID 34032870, 37682722]; triclosan [PMID 30510588]; valproic acid [PMID 17183730].
CACNG6 is in a complex with RORA.